MNXR166786: phosphatidyl-N-methylethanolamine N-methyltransferase

Reaction: S-adenosyl-L-homocysteine + a 1,2-diacyl-sn-glycero-3-phosphocholine + H(+) = S-adenosyl-L-methionine + a 1,2-diacyl-sn-glycero-3-phospho-N,N-dimethylethanolamine
Mass and charge balanced.
Compounds:
- S-adenosyl-L-homocysteine (MNXM1102167; chebi:57856), C14H20N6O5S, charge 0, SMILES NC1=NC=NC2=C1N=CN2[C@@H]1O[C@H](CSCC[C@H]([NH3+])C(=O)[O-])[C@@H](O)[C@H]1O
- a 1,2-diacyl-sn-glycero-3-phosphocholine (MNXM1364390; chebi:57643), C10H18NO8P*2, charge 0, SMILES [*]C(=O)OC[C@H](COP(=O)([O-])OCC[N+](C)(C)C)OC([*])=O
- H(+) (MNXM1; mnx:PROTON), H, charge 1, SMILES [H+]
- S-adenosyl-L-methionine (MNXM1363767; chebi:59789), C15H23N6O5S, charge 1, SMILES C[S+](CC[C@H]([NH3+])C(=O)[O-])C[C@H]1O[C@@H](N2C=NC3=C2N=CN=C3N)[C@H](O)[C@@H]1O
- a 1,2-diacyl-sn-glycero-3-phospho-N,N-dimethylethanolamine (MNXM32125; chebi:64572), C9H16NO8P*2, charge 0, SMILES [*]C(=O)OC[C@H](COP(=O)([O-])OCC[NH+](C)C)OC([*])=O
EC numbers: 2.1.1.71 (phosphatidyl-N-methylethanolamine N-methyltransferase)

The same reaction in each source database:
- Rhea 32739: a 1,2-diacyl-sn-glycero-3-phospho-N,N-dimethylethanolamine + S-adenosyl-L-methionine = a 1,2-diacyl-sn-glycero-3-phosphocholine + S-adenosyl-L-homocysteine + H(+)
